Organism: Homo sapiens
Location: Membrane; Single-pass type I membrane protein (Potential)
General function: Involved in calcium channel activity
Specific function: The alpha-2/delta subunit of voltage-dependent calcium channels regulates calcium current density and activation/inactivation kinetics of the calcium channel. Acts as a regulatory subunit for P/Q-type calcium channel (CACNA1A), N-type (CACNA1B), L-type (CACNA1C OR CACNA1D) and possibly T-type (CACNA1G). Overexpression induces apoptosis
Domains: VWA (PF00092), Cache_1 (PF02743), VGCC_alpha2 (PF08473), VWA_N (PF08399)

Associated metabolites:
Calcium; Gabapentin; Isradipine (PMID 1281221, 18974361); Felodipine (PMID 1281221, 18974361); Nitrendipine (PMID 18974361); Bepridil (PMID 1281221, 7565636)

Pathways:
3-Methylthiofentanyl Action Pathway (SMP00679); Acebutolol Action Pathway (SMP00296); Alfentanil Action Pathway (SMP00413); Alprenolol Action Pathway (SMP00297); Alvimopan Action Pathway (SMP00685); Amiodarone Action Pathway (SMP00665); Amlodipine Action Pathway (SMP00376); Anileridine Action Pathway (SMP00674); Arbutamine Action Pathway (SMP00664); Atenolol Action Pathway (SMP00298); Benzocaine Action Pathway (SMP00392); Betaxolol Action Pathway (SMP00299); Bevantolol Action Pathway (SMP00668); Bisoprolol Action Pathway (SMP00300); Bopindolol Action Pathway (SMP00657); Bupivacaine Action Pathway (SMP00393); Bupranolol Action Pathway (SMP00670); Buprenorphine Action Pathway (SMP00684); Carfentanil Action Pathway (SMP00414); Carteolol Action Pathway (SMP00658); Carvedilol Action Pathway (SMP00367); Chloroprocaine Action Pathway (SMP00394); Citalopram Action Pathway (SMP00424); Cocaine Action Pathway (SMP00395); Codeine Action Pathway (SMP00405); Desipramine Action Pathway (SMP00423); Dezocine Action Pathway (SMP00676); Dibucaine Action Pathway (SMP00396); Dihydromorphine Action Pathway (SMP00689); Diltiazem Action Pathway (SMP00359); Dimethylthiambutene Action Pathway (SMP00680); Diphenoxylate Action Pathway (SMP00675); Disopyramide Action Pathway (SMP00325); Dobutamine Action Pathway (SMP00662); Epinephrine Action Pathway (SMP00661); Escitalopram Action Pathway (SMP00425); Esmolol Action Pathway (SMP00301); Ethylmorphine Action Pathway (SMP00681); Felodipine Action Pathway (SMP00377); Felodipine Metabolism Pathway (SMP00619); Fentanyl Action Pathway (SMP00415); Flecainide Action Pathway (SMP00331); Fluoxetine Action Pathway (SMP00426); Fosphenytoin (Antiarrhythmic) Action Pathway (SMP00326); Glibenclamide Action Pathway (SMP00460); Gliclazide Action Pathway (SMP00461); Heroin Action Pathway (SMP00407); Hydrocodone Action Pathway (SMP00411); Hydromorphone Action Pathway (SMP00410); Ibutilide Action Pathway (SMP00332); Imipramine Action Pathway (SMP00422); Isoprenaline Action Pathway (SMP00663); Isradipine Action Pathway (SMP00378); Ketobemidone  Action Pathway (SMP00690); Labetalol Action Pathway (SMP00368); Levallorphan Action Pathway (SMP00683); Levobunolol Action Pathway (SMP00666); Levobupivacaine Action Pathway (SMP00397); Levomethadyl Acetate Action Action Pathway (SMP00677); Levorphanol Action Pathway (SMP00673); Lidocaine (Antiarrhythmic) Action Pathway (SMP00328); Lidocaine (Local Anaesthetic) Action Pathway (SMP00398); Mepivacaine Action Pathway (SMP00399); Methadone Action Pathway (SMP00408); Methadyl Acetate Action Pathway (SMP00678); Metipranolol Action Pathway (SMP00667); Metoprolol Action Pathway (SMP00302); Mexiletine Action Pathway (SMP00329); Morphine Action Pathway (SMP00406); Muscle/Heart Contraction (SMP00588); Nadolol Action Pathway (SMP00303); Nalbuphine Action Pathway (SMP00691); Naloxone Action Pathway (SMP00688); Naltrexone Action Pathway (SMP00687); Nateglinide Action Pathway (SMP00453); Nebivolol Action Pathway (SMP00366); Nicotine Action Pathway (SMP00431); Nifedipine Action Pathway (SMP00379); Nimodipine Action Pathway (SMP00380); Nisoldipine Action Pathway (SMP00381); Nitrendipine Action Pathway (SMP00382); Oxprenolol Action Pathway (SMP00304); Oxybuprocaine Action Pathway (SMP00400); Oxycodone Action Pathway (SMP00409); Oxymorphone Action Pathway (SMP00412); Pancreas Function (SMP00643); Penbutolol Action Pathway (SMP00305); Pentazocine Action Pathway (SMP00686); Phenytoin (Antiarrhythmic) Action Pathway (SMP00327); Pindolol Action Pathway (SMP00306); Practolol Action Pathway (SMP00669); Prilocaine Action Pathway (SMP00401); Procainamide (Antiarrhythmic) Action Pathway (SMP00324); Procaine Action Pathway (SMP00402); Proparacaine Action Pathway (SMP00403); Propoxyphene Action Pathway (SMP00672); Propranolol Action Pathway (SMP00307); Quinidine Action Pathway (SMP00323); Remifentanil Action Pathway (SMP00416); Repaglinide Action Pathway (SMP00454); Ropivacaine Action Pathway (SMP00404); Sotalol Action Pathway (SMP00660); Sufentanil Action Pathway (SMP00417); Timolol Action Pathway (SMP00659); Tocainide Action Pathway (SMP00330); Tramadol Action Action Pathway (SMP00671); Verapamil Action Pathway (SMP00375)

Gene Ontology:
Component: cell part; membrane

References:
PMID 19349973, PMID 15489334, PMID 9628581, PMID 9880589, PMID 10766861, PMID 10762351, PMID 11687876, PMID 15000524, PMID 12555074, PMID 15111129

Protein: Voltage-dependent calcium channel subunit alpha-2/delta-2 (gene CACNA2D2, UniProt Q9NY47, HMDBP07485, locus 3p21.3); also called Voltage-dependent calcium channel subunit alpha-2-2, Voltage-dependent calcium channel subunit delta-2, Voltage-gated calcium channel subunit alpha-2/delta-2